Organism: Mus musculus

Ligands in cell-cell communication lists:
Guca2b (Guanylate cyclase activator 2B): listed by Cain 2020

Receptor: Gucy2d
Protein name: Guanylate cyclase D